polymethylated myricetin biosynthesis (tomato) (part 1 of 2)

Organisms with evidence: Solanum habrochaites, Solanum lycopersicum
Source: PlantCyc 17.0

Steps (part 1 of 2):
1. S-adenosyl-L-methionine + myricetin => 7-O-methylmyricetin + S-adenosyl-L-homocysteine (EC 2.1.1; RXN-13910)
   enzyme: myricetin 7-O-methyltransferase [Solanum habrochaites], encoded by MOMT2; evidence: PMID 21343428. Note: Utilizing a bioinformatics approach by screening a trichome EST library from secreting and storage glands of Solanum habrochaites a flavonol 7/4'-methyltransferase (MOMT2) was identified and biochemically characterized. The cDNA encoding the flavonol 7/4'-methyltransferase was expressed in Escherichia coli, purified to near homogeneity and its catalytic data obtained in assays with a collection of non-methylated and partially methylated flavonols. MOMT2 was able to methylate the 7-position of myricetin to form 7-O-methylmyricetin The utilization of 3-O-methylmyricetin to yield the important intermediate 3,7-dimethylmyricetin could not be tested as the compound was not available. However MOMT2 accepted 3-O-methylquercetin generating 3,7-dimethylquercetin which indicates the catalytic capability to also catalyze the formation of 3,7-dimethylmyricetin. With less efficiency MOMT2 catalyzed the formation of 3',4'-dimethylmyricetin, 7,3',4',5'-tetramethylmyricetin and 7,3',5'-trimethylmyricetin when the corresponding precursors laricitrin, 3',4',5'-trimethylmyricetin and syringetin were used in the assays. In the quercetin series of potential substrates MOMT2 also catalyzed the 7-position of quercetin yielding rhamnetin. With comparable high efficiency the formation of 7,4'-dimethylquercetin from rhamnetin was carried out. With lower catalytic efficiency isorhamnetin was methylated at the 4'-position to yield 3',4'-dimethylquercetin. When kaempferol was used as substrate the 4'-position on the C-ring was methylated forming kaempferide which was then further methylated at the 7-position (A-ring) to form 7,4'-dimethylkaempferol. The overall lower in vitro turnover rates of MOMT2 compared to MOMT1 was discussed as an indication for a possible rate limiting function of OMT2 in the pathway. According to this methylation pattern MOMT2 was classified as 7/4'-methyltransferase. The flavonol 7/4'-methyltransferase was active without Mg2+ or Mn2+. MOMT2 was only found in trichomes of Solanum habrochaites and was 2 to 4 fold higher expressed in secreting glands (type 1/4 glands) than in storage glands (type 6 glands).
2. S-adenosyl-L-methionine + 7-O-methylmyricetin => 3,7-dimethylmyricetin + S-adenosyl-L-homocysteine + H+ (EC 2.1.1; RXN-13925)
   no enzyme is linked to this step in the database
3. S-adenosyl-L-methionine + myricetin => 3-O-methylmyricetin + S-adenosyl-L-homocysteine (EC 2.1.1; RXN-13912)
   enzyme: myricetin 3-O-methyltransferase [Solanum habrochaites], encoded by MOMT3; evidence: PMID 22711283. Note: The genome sequence of Solanum lycopersicum was used to identify a homolog of MOMT1 previously identified and characterized from Solanum habrochaites. The homolog of Solanum lycopersicum, designed as MOMT3 was located on chromosome 6 and had a sequence identity with MOMT1 from Solanum habrochaites of 87%. The sequence of MOMT3 from Solanum lycopersicum in turn was used to identify a homolog in Solanum habrochaites which was designated as MOMT3 and had a sequence similarity of 95% to MOMT3 of Solanum lycopersicum. The cDNA encoding the methyltransferase MOMT3 was expressed in Escherichia coli and shown to methylate myricetin and derivatives thereof with high position-specificity at position 3. Consequently, the first committed step in the polymethylated myricetin biosynthesis (tomato), i.e. the formation of 3-O-methylmyricetin was carried out by MOMT3. With comparable high efficiency 3,3'-dimethylmyricetin was catalyzed from their immediate precursor laricitrin. With low efficiency 3,3',5'-trimethylmyricetin was formed utilizing syringetin. Quercetin and derivatives could also be used and methylated in the 3-position of the A-ring. MOMT3 methylated quercetin with the highest efficiency yielding 3-O-methylquercetin and used the substrate rhamnetin with comparable high efficiency to form 3,7-dimethylquercetin. With only half the turnover efficiency isorhamnetin was methylated to yield3,3'-dimethylquercetin. Kaempferol was a comparatively poor substrate for MOMT3 of Solanum habrochaites to form 3-O-methylkaempferol with only 53% relative activity in comparison to the other non-methylated flavonols myricetin and quercetin. Even with a lower methylation capability kaempferide was used yielding 3,4'-dimethylkaempferol. According to this methylation pattern MOMT3 was classified as 3-methyltransferase. The flavonol 3-methyltransferase was active without Mg2+ or Mn2+. MOMT3 was only found in trichomes of Solanum habrochaites and showed a 4.5 fold higher expression level in secreting glands (type 1/4 glands) than in storage glands (type 6 glands).
   enzyme: myricetin 3-O-methyltransferase [Solanum lycopersicum], encoded by MOMT3; evidence: PMID 22711283. Note: The genome sequence of Solanum lycopersicum was used to identify a homolog of MOMT1 previously identified and characterized from Solanum habrochaites. The homolog of Solanum lycopersicum, designed as MOMT3 was located on chromosome 6 and had a sequence identity with MOMT1 from Solanum habrochaites of 87%. The cDNA encoding the methyltransferase MOMT3 was expressed in Escherichia coli and shown to methylate myricetin and derivatives thereof with high position-specificity at position 3. Consequently, the first committed step in the polymethylated myricetin biosynthesis (tomato), i.e. the formation of 3-O-methylmyricetin was carried out by MOMT3. With comparable high efficiency 3,3'-dimethylmyricetin and 3,3',5'-trimethylmyricetin was catalyzed from their immediate precursors laricitrin and syringetin, respectively. The formation of 3,3',4',5'-tetramethylmyricetin from 3',4',5'-trimethylmyricetin was also catalyzed though with lower turnover efficiency. Quercetin and derivatives could also be used and methylated in the 3-position of the A-ring. MOMT3 methylated quercetin yielding 3-O-methylquercetin and used the substrates isorhamnetin and rhamnetin with comparable high efficiency to form 3,3'-dimethylquercetin and 3,7-dimethylquercetin. Kaempferol was utilized to form 3-O-methylkaempferol with the same catalyztic efficiency as the other non-methylated flavonols myricetin and quercetin. In addition, MOMT3 methylated the 3-position of kaempferide yielding 3,4'-dimethylkaempferol.
4. S-adenosyl-L-methionine + 3-O-methylmyricetin => 3,7-dimethylmyricetin + S-adenosyl-L-homocysteine + H+ (EC 2.1.1; RXN-13921)
   no enzyme is linked to this step in the database
5. S-adenosyl-L-methionine + 3,7-dimethylmyricetin => 3,7,3'-trimethylmyricetin + S-adenosyl-L-homocysteine + H+ (EC 2.1.1; RXN-13922)
   no enzyme is linked to this step in the database
   follows step 2
6. S-adenosyl-L-methionine + 3,7,3'-trimethylmyricetin => 3,7,3',5'-tetramethylmyricetin + S-adenosyl-L-homocysteine + H+ (EC 2.1.1; RXN-13923)
   no enzyme is linked to this step in the database
7. S-adenosyl-L-methionine + 3,7,3',5'-tetramethylmyricetin => 3,7,3',4',5'-pentamethylmyricetin + S-adenosyl-L-homocysteine + H+ (EC 2.1.1; RXN-13924)
   no enzyme is linked to this step in the database
8. S-adenosyl-L-methionine + myricetin => H+ + laricitrin + S-adenosyl-L-homocysteine (EC 2.1.1.267; RXN-8451)
   enzyme: myricetin 3'-O-methyltransferase [Mesembryanthemum crystallinum], encoded by G-27147; activated by Zn2+, Mg2+, Ca2+, Co2+; inhibited by Cu2+; evidence: PMID 12941960, 18342334. Note: The cDNA encoding for a cation (Mg2+) dependent phenylpropanoid and flavonoid O-methyltransferase (PFOMT) was identified by screening a cDNA library generated from irradiated leaves of Mesembryanthemum crystallinum using the caffeoyl-CoA OMT (CCoAOMT) from Stellaria longipes as probe. The gene was recombinant expressed in E. coli, partially purified and catalytic properties of the enzyme determined. Both partially purified native PFOMT and partially purified heterologous PFOMT were functional characterized and confirmed the promiscuous nature of the enzyme(s) with regard to substrate specificity which distinguishes PFOMT from the other members of the more substrate specific class I OMT's. It could be demonstrated that the recombinant PFOMT catalyzed single as well as dual O-methylation(s) with alternating regio-specificity in dependence on the substrates. However, PFOMT catalyzed O-methylation was restricted to the meta-position of aromatic vicinal dihydroxy groups. PFOMT catalyzed the single O-methylation of the flavonoid quercetin to yield isorhamnetin as well as the phenylpropanoids trans-caffeate, 1-O-caffeoyl-β-D-glucose and caffeoyl-CoA to form ferulate, 1-O-feruloyl-β-D-glucose and feruloyl-CoA, respectively. Especially the O-methylation of 1-O-caffeoyl-β-D-glucose is very unique and had not yet been reported. Furthermore, PFOMT catalyzed dual sequential O-methylations of the flavonoids quercetagetin, myricetin and gossypetin generating quercetagetin 3',6-dimethyl ether, syringetin and gossypetin 3',8-dimethyl ether via corresponding monomethylated intermediates which is also a unique feature of the PFOMT compared to other class I OMT's. The PFOMT has been suggested to form a subclade within the class I OMT's based on its broad substrate acceptance and phylogenetic analysis. Using site-directed mutagenesis, in silico docking experiments and crystalized PFOMT the reason behind the broad substrate range catalyzed by the dimeric PFOMT was found to lay in the structure of the N-terminus and a variable loop near the C-terminus. Only small changes in these two regions transformed the broad substrate specificity of the PFOMT into the narrow substrate specificity of a CCoAOMT.
   enzyme: myricetin 3'-O-methyltransferase [Oryza sativa], encoded by ROMT-9 (Os08g0157500); evidence: PMID 8651913, 16412485, 26082402, 17943312. Note: The ROMT-9 gene of rice was the second rice O-methyltransferase (OMT)-encoding gene to be characterized, after the NOMT gene, which encodes EC 2.1.1.232, naringenin 7-O-methyltransferase and participates in sakuranetin biosynthesis. The ROMT-9 gene was one of 19 genes containing a class 2 OMT domain found in the rice genome. It has the same binding site as EC 2.1.1.68, caffeate O-methyltransferase from Medicago sativa except for one amino-acid difference, an L-valine instead of an L-isoleucine. The gene was expressed in root, stem and leaf tissue. The gene was amplified from cDNA with a His6 tag and expressed in Escherichia coli, and the recombinant protein was purified to near homogeneity. Incubation of the purified protein with several substrates showed that it methylated 3'-hydroxylated flavonoids, including the flavanols (-)-catechin, myricetin and (+)-taxifolin, the flavanone (2S)-eriodictyol, and the flavones quercetin and luteolin, but not on flavonoids that lacked a 3'-OH group. Analysis of the products confirmed that they were methylated on the 3'-OH group. Kinetic analysis determined that the enzyme prefers flavonol or flavone to flavanone substrates. The enzyme was also unable to act on tamarixetin, (a quercetin derivative with a 4' methoxy group), but could act on rhamnetin (a quercetin derivative with a 7-methoxy group). In that study it was reported that the enzyme could transfer only one methyl group to myricetin (which also contains a 5'-OH group) and could not produce further methylation in other positions ad thus the enzyme was defined as a flavonoid 3'-O-methyltransferase. A subsequent study determined that ROMT-9 participates in tricin biosynthesis in rice. A rice T-DNA insertion mutant for ROMT-9 showed 46% reduction in tricin accumulation compared with the wild-type, while luteolin and selgin were increased by 6 and 9.5 times, respectively. Interestingly, incubation of the purified methyltransferase with selgin resulted in its conversion to tricin, suggesting that ROMT-9 also has 5'-hydroxylase activity, contradictory to the previous report. However, it is possible that other methyltransferases are responsible for the 5'-hydroxylation reaction, as both ROMT-15 and -ROMT-17were reported to hydroxylate myricetin and tricetin on both the 3' and the 5' hydroxyl groups. EC 2.1.1.267, flavonoid 3′,5′-methyltransferase
   enzyme: myricetin O-methyltransferase [Catharanthus roseus], encoded by CrOMT2; evidence: PMID 12482447. Note: The enzyme catalyzing the 3'- and 5'-methylation of the B-ring in myricetin to form syringetin via laricitrin has been isolated from cell suspension cultures of Catharanthus roseus. The molecular function was confirmed through recombinant expression of the enzyme in E. coli. The enzyme, i.e. myricetin O-methyltransferase catalyzed two successive O-methylations of the same substrate, which is not commonly found among methyltransferases. Beside myricetin its dihydro-derivative dihydromyricetin was also accepted as substrate and successively O-methylated at the 3'-and 5'-position.
   enzyme: myricetin 3'-O-methyltransferase [Oryza sativa], encoded by ROMT-15; evidence: PMID 16412485, 17943312. Note: The ROMT-15 gene was one of 19 genes an O-methyltransferase (OMT) domain found in the rice genome. It was one of only two class I OMTs, which resemble EC 2.1.1.104, caffeoyl-CoA O-methyltransferase. Real-time PCR showed that the gene was expressed in stem and roots more than in other tissues. The gene was later cloned with as a glutathione S-transferase (GST) tag and expressed in Escherichia coli, and the recombinant protein was purified. Assays with potential substrates showed that the enzyme was active with both trans-caffeoyl-CoA and flavonoids. had the highest activity with 7,8-dihydroxyflavone, followed by myricetin, trans-caffeoyl-CoA, luteolin, tricetin, and 5-hydroxyferulate. The enzyme could not utilize the flavanones (2S)-naringenin, (+)-taxifolin and (2S)-eriodictyol, the flavone apigenin, and the flavonol kaempferol, suggesting that 2,3-double bond and hydroxyl groups at positions 3' and 4' are both required for catalytic activity. When acting on most flavonoids, the enzyme catalyzed a 3'-hydroxylation. However, after acting on tricetin and on myricetin, forming selgin and laricitrin, respectively, the enzyme catalyzed the 5'-hydroxylation of the prduct, forming tricin and syringetin, respectively. This activity is known as EC 2.1.1.175, tricin synthase. Unlike the wheat enzyme EC 2.1.1.169, tricetin 3′,4′,5′-O-trimethyltransferase, the enzyme did not catalyze a third hydroxylation reaction on tricin. The activity of the enzyme is metal-dependent, and Mg2+ is the best cation for catalytic activity, followed by Co2+ and Mn2+.
   enzyme: myricetin 3'-O-methyltransferase [Solanum habrochaites], encoded by MOMT1; evidence: PMID 21343428. Note: Utilizing a bioinformatics approach by screening a trichome EST library from secreting and storage glands of Solanum habrochaites a flavonol 3'/5'-methyltransferase (MOMT1) was identified and biochemically characterized. The cDNA encoding the flavonol 3'/5'-methyltransferase was expressed in Escherichia coli, purified to near homogeneity and its catalytic data obtained in assays with a collection of non-methylated and partially methylated flavonols. MOMT1 was able to methylate the 3'-position of myricetin to form laricitrin and further methylate the 5'-position of laricitrin yielding syringetin. In addition MOMT1 from Solanum habrochaites catalyzed the 3'-position of quercetin forming isorhamnetin, 3-O-methylquercetin to generate 3,3'-dimethylquercetin and rhamnetin yielding 7,3'-dimethylquercetin. However, MOMT1 did not methylate kaempferol or derivatives thereof confirming the classification as 3'/5'-methyltransferase. The flavonol 3'/5'-methyltransferase was active without Mg2+ or Mn2+. MOMT1 was only found in trichomes of Solanum habrochaites and was 3 to 12 fold higher expressed in secreting glands (type 1/4 glands) than in storage glands (type 6 glands).
   enzyme: myricetin 3'-O-methyltransferase [Arabidopsis thaliana], encoded by OMT1 (AT5G54160); evidence: PMID 10700397, 12777055. Note: This enzyme has been shown to act as a 3'-O-methyltransferase on a variety of substrates, based both on in vitro assays and mutant phenotypes. The substrates characterized to date are quercetin [PMID 10700397, 12777055], myricetin, and caffeic acid, 5-OH-ferulic acid, 5-OH-coniferaldehyde, and 5-OH-coniferyl alcohol. Another papers identifies the enzyme as a flavonol 3'-methyltransferase.
9. S-adenosyl-L-methionine + laricitrin => syringetin + S-adenosyl-L-homocysteine + H+ (EC 2.1.1.267; RXN-8452)
   enzyme: laricitrin 5'-O-methyltransferase [Mesembryanthemum crystallinum], encoded by G-27147; activated by Co2+, Ca2+, Zn2+, Mg2+; inhibited by Cu2+; evidence: PMID 12941960, 18342334. Note: The cDNA encoding for a cation (Mg2+) dependent phenylpropanoid and flavonoid O-methyltransferase (PFOMT) was identified by screening a cDNA library generated from irradiated leaves of Mesembryanthemum crystallinum using the caffeoyl-CoA OMT (CCoAOMT) from Stellaria longipes as probe. The gene was recombinant expressed in E. coli, partially purified and catalytic properties of the enzyme determined. Both partially purified native PFOMT and partially purified heterologous PFOMT were functional characterized and confirmed the promiscuous nature of the enzyme(s) with regard to substrate specificity which distinguishes PFOMT from the other members of the more substrate specific class I OMT's. It could be demonstrated that the recombinant PFOMT catalyzed single as well as dual O-methylation(s) with alternating regio-specificity in dependence on the substrates. However, PFOMT catalyzed O-methylation was restricted to the meta-position of aromatic vicinal dihydroxy groups. PFOMT catalyzed the single O-methylation of the flavonoid quercetin to yield isorhamnetin as well as the phenylpropanoids trans-caffeate, 1-O-caffeoyl-β-D-glucose and caffeoyl-CoA to form ferulate, 1-O-feruloyl-β-D-glucose and feruloyl-CoA, respectively. Especially the O-methylation of 1-O-caffeoyl-β-D-glucose is very unique and had not yet been reported. Furthermore, PFOMT catalyzed dual sequential O-methylations of the flavonoids quercetagetin, myricetin and gossypetin generating quercetagetin 3',6-dimethyl ether, syringetin and gossypetin 3',8-dimethyl ether via corresponding monomethylated intermediates which is also a unique feature of the PFOMT compared to other class I OMT's. The PFOMT has been suggested to form a subclade within the class I OMT's based on its broad substrate acceptance and phylogenetic analysis. Using site-directed mutagenesis, in silico docking experiments and crystalized PFOMT the reason behind the broad substrate range catalyzed by the dimeric PFOMT was found to lay in the structure of the N-terminus and a variable loop near the C-terminus. Only small changes in these two regions transformed the broad substrate specificity of the PFOMT into the narrow substrate specificity of a CCoAOMT.
   enzyme: myricetin O-methyltransferase [Catharanthus roseus], encoded by CrOMT2; evidence: PMID 12482447. Note: The enzyme catalyzing the 3'- and 5'-methylation of the B-ring in myricetin to form syringetin via laricitrin has been isolated from cell suspension cultures of Catharanthus roseus. The molecular function was confirmed through recombinant expression of the enzyme in E. coli. The enzyme, i.e. myricetin O-methyltransferase catalyzed two successive O-methylations of the same substrate, which is not commonly found among methyltransferases. Beside myricetin its dihydro-derivative dihydromyricetin was also accepted as substrate and successively O-methylated at the 3'-and 5'-position.
   enzyme: laricitrin 5'-O-methyltransferase [Oryza sativa], encoded by ROMT-15; evidence: PMID 16412485, 17943312. Note: The ROMT-15 gene was one of 19 genes an O-methyltransferase (OMT) domain found in the rice genome. It was one of only two class I OMTs, which resemble EC 2.1.1.104, caffeoyl-CoA O-methyltransferase. Real-time PCR showed that the gene was expressed in stem and roots more than in other tissues. The gene was later cloned with as a glutathione S-transferase (GST) tag and expressed in Escherichia coli, and the recombinant protein was purified. Assays with potential substrates showed that the enzyme was active with both trans-caffeoyl-CoA and flavonoids. had the highest activity with 7,8-dihydroxyflavone, followed by myricetin, trans-caffeoyl-CoA, luteolin, tricetin, and 5-hydroxyferulate. The enzyme could not utilize the flavanones (2S)-naringenin, (+)-taxifolin and (2S)-eriodictyol, the flavone apigenin, and the flavonol kaempferol, suggesting that 2,3-double bond and hydroxyl groups at positions 3' and 4' are both required for catalytic activity. When acting on most flavonoids, the enzyme catalyzed a 3'-hydroxylation. However, after acting on tricetin and on myricetin, forming selgin and laricitrin, respectively, the enzyme catalyzed the 5'-hydroxylation of the prduct, forming tricin and syringetin, respectively. This activity is known as EC 2.1.1.175, tricin synthase. Unlike the wheat enzyme EC 2.1.1.169, tricetin 3′,4′,5′-O-trimethyltransferase, the enzyme did not catalyze a third hydroxylation reaction on tricin. The activity of the enzyme is metal-dependent, and Mg2+ is the best cation for catalytic activity, followed by Co2+ and Mn2+.
   enzyme: laricitrin 5'-O-methyltransferase [Solanum habrochaites], encoded by MOMT1; evidence: PMID 21343428. Note: Utilizing a bioinformatics approach by screening a trichome EST library from secreting and storage glands of Solanum habrochaites a flavonol 3'/5'-methyltransferase (MOMT1) was identified and biochemically characterized. The cDNA encoding the flavonol 3'/5'-methyltransferase was expressed in Escherichia coli, purified to near homogeneity and its catalytic data obtained in assays with a collection of non-methylated and partially methylated flavonols. MOMT1 was able to methylate the 3'-position of myricetin to form laricitrin and further methylate the 5'-position of laricitrin yielding syringetin. In addition MOMT1 from Solanum habrochaites catalyzed the 3'-position of quercetin forming isorhamnetin, 3-O-methylquercetin to generate 3,3'-dimethylquercetin and rhamnetin yielding 7,3'-dimethylquercetin. However, MOMT1 did not methylate kaempferol or derivatives thereof confirming the classification as 3'/5'-methyltransferase. The flavonol 3'/5'-methyltransferase was active without Mg2+ or Mn2+. MOMT1 was only found in trichomes of Solanum habrochaites and was 3 to 12 fold higher expressed in secreting glands (type 1/4 glands) than in storage glands (type 6 glands).

Identifier: PWY-7160
Pathway class: Flavonol Biosynthesis
Linked pathways: myricetin -> flavonol biosynthesis
Expected taxonomic range: Gunneridae
References: PMID 21343428, 21098679, 22711283, 16388461

Summary:
The metabolic profile of the wild tomato Solanum habrochaites reveals a number of polymethylated myricetins such as 3,7,3'-trimethylmyricetin, 3,7,3',5'-tetramethylmyricetin and 3,7,3',4',5'-pentamethylmyricetin. In contrast to the pathways polymethylated quercetin glucoside biosynthesis I - quercetin series (Chrysosplenium) and polymethylated quercetin glucoside biosynthesis II - quercetagetin series (Chrysosplenium) which accumulate polymethylated flavonol glucosides wild tomato species store polymethylated non-glucosylated flavonols instead. The polymethylated myricetins are stored in the two main types of trichomes, i.e. the 1/4 type secreting glands and the storage type gland 6 [PMID 21343428]. These gland types have been recently revisited and investigated in a comparative functional genomics approach. It has been found that the former secretory glands classified as type 1 and 4 represent in fact the same type but at different developmental stages. All tomato species who possess secretory glands have either type 1 or 4 or 1/4 which only are distinguished by their stalk length [PMID 21098679]. Three different methyltransferases have been identified and characterized from Solanum habrochaites and Solanum lycopersicum [PMID 21343428] [PMID 22711283]. The three myricetin ortho-methyltransferases (MOMT's) have been isolated, cloned and expressed in Escherichia coli. In order to determine the function of the three enzymes in the depicted pathway their substrate specificity was ascertained in in vitro assays. The purified enzymes designated as MOMT1, MOMT2 and MOMT3 exhibited strong position-specificity. MOMT1 (Solanum habrochaites) specifically methylated either the 3'-position or, when already methylated, the 5'-position of myricetin and quercetin and partly methylated derivatives thereof but did not accept kaempferol as substrate. MOMT2 (Solanum habrochaites) was designated as 7/4'-methyltransferase which accepted all three flavonols (myricetin, quercetin, kaempferol) and their partially methylated derivatives [PMID 21343428]. MOMT3 (Solanum habrochaites and Solanum lycopersicum) finally was assigned as 3-methyltransferase responsible for the catalysis of the first committed step in the pathway [PMID 22711283]. All three methyltransferases were only expressed in trichomes, with a higher expression in the secretory glands (type 1/4) than in the storage gland (type 6). Deduced from the obtained catalytic data the methylation sequence of the pathway was projected to be 3-, 7- (A-ring) followed by 3'-, 5'- and finally 4'-methylation of the C-ring. However, more research is needed to confirm the proposed methylation sequence as several partially methylated myricetins were not available as substrates. In some of those cases quercetin and kaempferol methyl derivatives (see polymethylated quercetin biosynthesis and polymethylated kaempferol biosynthesis, respectively) were useful as substitutes to better estimate the likely substrate specificity for the MOMT's in the polymethylated myricetin biosynthesis (this pathway). The pathway shown here reflects the broad methylation capacity of the involved MOMT's projected onto the production of a number of not-accumulating potential precursors and probable interconnections rather than the exact methylation succession which remains to be verified. The function of the polymethylated myricetins in tomato species remains to be resolved but it is likely that they play a similar role than other flavonoids in plants, i.e. UV-protection, chemical defense, pigmentation, part of signaling interactions, radical-scavenging and antioxidant activity [PMID 16388461].
